Possible Mus musculus genes, matched automatically to the figure's text: ras, Grb2, Itsn1

Caption: Growth factor stimulation of receptor tyrosine kinases leads to the recruitment of the Grb2-Sos complex resulting in dissociation of GDP from Ras. We propose that PI3KC2β competes for binding this transient nucleotide-free (nf) Ras trapping it in the nucleotide-free state and preventing GTP loading. In addition, binding of nucleotide-free Ras to PI3KC2β inhibits its lipid kinase activity. The PI3KC2β-Ras complex may then translocate to distal sites such as early endosomes (EE) where ITSN1 then binds to PI3KC2β leading to the release of nucleotide-free Ras and activation of the lipid kinase activity of PI3KC2β. In addition, once released from the ITSN1-PI3KC2β complex, Ras binds GTP resulting in Ras activation and recruitment of effectors, e.g., Raf, Class I PI3Ks, etc. Although the above model describes a potential role for nf-Ras in ITSN1 and PI3KC2β function, we propose that nf-Ras may be regulated by additional proteins besides these molecules. Our findings also raise the possibility that the nucleotide-free forms of other GTPases may play a similar role in cell signaling.
Paper: A New Dimension to Ras Function: A Novel Role for Nucleotide-Free Ras in Class II Phosphatidylinositol 3-Kinase Beta (PI3KC2β) Regulation. Katy A. Wong, et al. PLoS One. 2012;7(9):e45360. PMC3441633, F9
Pathway figure: A New Dimension to Ras Function: A Novel Role for Nucleotide-Free Ras in Class II Phosphatidylinositol 3-Kinase Beta (PI3KC2B) Regulation
